microRNA: hsa-miR-8085
Species: Mus musculus
Database: miRTarBase
Content: experimentally tested microRNA to target interactions; genes are those of the organism named

Weak evidence from HITS-CLIP聽, PMID 24038734 (2):
- Ago2 (argonaute RISC catalytic subunit 2)
- Hhip (Hedgehog-interacting protein)
